MNXR157989: reaction in the MetaNetX namespace

Reaction: (R)-2-hydroxyisocaproate (MNXM1093083) + CoA (MNXM727276) = (R)-2-hydroxyisocaproyl-CoA (MNXM1093084) + H2O (WATER)
Not balanced or not checked.
Compounds:
- (R)-2-hydroxyisocaproate (MNXM1093083; biggM:h2isocap)
- CoA (MNXM727276; chebi:57287), C21H32N7O16P3S, charge -4, SMILES CC(C)(COP(=O)([O-])OP(=O)([O-])OC[C@H]1O[C@@H](N2C=NC3=C2N=CN=C3N)[C@H](O)[C@@H]1OP(=O)([O-])[O-])[C@@H](O)C(=O)NCCC(=O)NCCS
- (R)-2-hydroxyisocaproyl-CoA (MNXM1093084; biggM:h2isocapcoa)
- H2O (WATER; mnx:WATER), H2O, charge 0, SMILES [H]O[H]

The same reaction in each source database:
- BiGG H2CT: H2O H2O + (R)-2-hydroxyisocaproyl-CoA = Coenzyme A + (R)-2-hydroxyisocaproate
